Aminosalicylic Acid
Rattus norvegicus, Comparative Toxicogenomics Database, MeSH D010131

Effects on cell and tissue processes:
- Aminosalicylic Acid inhibits the reaction [[manganese chloride results in increased abundance of Manganese] which results in decreased memory] (PMID 24972623)
- Aminosalicylic Acid inhibits the reaction [[manganese chloride results in increased abundance of Manganese] which results in decreased visual learning] (PMID 24972623)
